Organism: Bos taurus
Type: enzyme
General function: Involved in DNA binding

Associated metabolites:
Zinc

Protein: ZZZ3 protein (gene ZZZ3, UniProt A6QLC9, BMDBP02417)